Tetrahydrofolate biosynthesis in Candida albicans (Yeast)

Class: Cofactor biosynthesis

Sub-pathway: 5,6,7,8-tetrahydrofolate from 7,8-dihydrofolate
Step 1 of 1: Dihydrofolate reductase, gene DFR1, UniProt P22906, EC 1.5.1.3
  (6S)-5,6,7,8-tetrahydrofolate + NADP(+) = 7,8-dihydrofolate + NADPH + H(+) [RHEA:15009]
